A compound

[Properties]
* Formula: COR2

[Reactions]
* 2,2-Dialkylglycine + Pyruvate <=> this compound + CO2 + L-Alanine (R03854, EC 4.1.1.64)

Name of this compound: Dialkyl ketone
KEGG compound C02146

[Comment]
* Generic compound in reaction hierarchy

[Cross-references]
* PubChem: 5224
* ChEBI: 18044
